Peripheral Blood Mononuclear Cell Gene Expression in Chronic Obstructive Pulmonary Disease: miRNA and mRNA Regulation
Peripheral Blood Mononuclear Cell Gene Expression in Chronic Obstructive Pulmonary Disease: miRNA and mRNA Regulation. Lijing Wang, et al. J Inflamm Res. 2022;15:2167-2180. PMC8983057, F5

Diagram showing the IL-8 signaling pathway and upregulated genes involved in the pathway.

Automatic matches of the figure's words to Homo sapiens gene names (unchecked): RHO, HBEGF, CXCR2, ICAM1, CXCR1, VCAM1
